Operon: marC
Organism: Escherichia coli K-12 MG1655
Source: RegulonDB 14.5
Location: 1618243-1618908, reverse strand
Promoter sequences: the transcription start is the capital letter

Genes in order:
1. marC (b1529): inner membrane protein MarC

Transcription units:
- marC, from promoter marCp, start -33 from marC, sequence gcgatgcaaggctagctaaagagtgacactttatccttgtttaccccttatacttttcgcTgataacccagatacacagga. Strong evidence, PMID 17954692, 8383113.
